Organism: Homo sapiens
Source: HGNC, mainclass

Members (6):
1. CYSLTR1, CYSLTR2, FPR2, LTB4R, LTB4R2, OXER1

Category: Leukotriene receptors